mammea A-BB
Homo sapiens, Comparative Toxicogenomics Database, MeSH C578354

Effects on cell and tissue processes:
- mammea A-BB results in increased cell death, in Prostate, Cell Line, Tumor (PMID 26995226)
- mammea A-BB results in increased cell death, in Brain, Cell Line, Tumor (PMID 26995226)
- mammea A-BB results in increased cell death, in HCT116 Cells, Cell Line, Tumor (PMID 26995226)
